Reaction: C20915 <=> C20916
KEGG reaction R10889

## Equation
C20915 <=> C20916

## Compounds
C20915 (C20915, C11H21N3O6)
C20916 (C20916, C11H19N3O5)

## Substrate-product pairs
C20915 / C20916 (RC00304)

## Pathways
Monobactam biosynthesis (map00261)
Biosynthesis of secondary metabolites (map01110)

## Orthologs
putative beta-lactam synthetase (tblS, K19109)

## Comment
proposed pathway
unclear reaction
